Simplified scheme of cdB3-based control of glucose metabolism in RBCs
Sickle hemoglobin disturbs normal coupling among erythrocyte O2 content, glycolysis, and antioxidant capacity. Stephen C. Rogers, et al. Blood. 2013 Feb 28;121(9):1651-1662. PMC3587328, Figure 7

Simplified scheme of cdB3-based control of glucose metabolism in RBCs. (A) Energy metabolism in RBCs proceeds through either the EMP pathway (orange arrows) or the HMP pathway (blue arrows; also known as the pentose shunt). Both share G6P as initial the substrate. The HMP is the sole source of NADPH in RBCs and generates fructose-6-phosphate (F6P) or glyceraldehyde-3-phosphate (G3P), which rejoin the EMP before glyceraldehyde-3-phosphate dehydrogenase (G3PD/GAPDH), a key regulatory point. The EMP generates NADH (used by met-Hb reductase) and ATP (to drive ion pumps) and 2,3-DPG (to modulate Hb p50). Hydrogen peroxide (H2O2) and O2− are the principal endogenous reactive oxygen species (ROS) encountered by RBCs. Both ROS may be generated internally (not shown); however, only H2O2 can cross the membrane directly. O2− enters RBCs through Band 3 (anion exchange protein 1 or AE-1). H2O2 and O2− are ultimately reduced to water by catalase or GSH peroxidase (GPx). (B) O2 content modulates EMP and HMP balance via reciprocal binding for cdB3 between deoxy-Hb and key EMP enzymes (PFK, Aldo, GAPDH, PK, and LDH)., In oxygenated RBCs (right half of stylized oxygen dissociation plot), sequestration to cdB3 inactivates these EMP enzymes, resulting in HMP dominance and maximal NADPH (and thus GSH) recycling capacity. In deoxygenated RBCs (left half of oxygen dissociation plot), deoxy-Hb binding to cdB3 disperses these EMP enzymes, creating G6P substrate competition and thereby constraining HMP flux, limiting NADPH and GSH recycling capacity, and weakening resilience to ROS such as O2−. (C) In SSRBCs, SSHb binds abnormally avidly to the RBC membrane at cdB3., We hypothesized that this biases normal EMP/HMP cycling (disfavoring HMP), rendering SSRBCs vulnerable to oxidant attack. In support of this, we found that by blocking the EMP with KA (at the point normally inhibited by cdB3-GAPDH binding) restored resilience to oxidative loads, presumably by lifting the G6PD substrate constraint.
